Possible Homo sapiens genes, matched automatically to the figure's text: GSTP1, NQO1, SOD2, SRXN1, FTH1

Caption: Schematic model of DMF-induced neuroprotection in rat NPCs and differentiated neurons. Under oxidative stress (H2O2), DMF enhances Nrf2-mediated antioxidant response gene transcription through activation of ERK1/2 MAPK signaling pathway leading to neuroprotection in rNPCs and differentiated neurons.
Paper: Dimethyl Fumarate Protects Neural Stem/Progenitor Cells and Neurons from Oxidative Damage through Nrf2-ERK1/2 MAPK Pathway. Qin Wang, et al. Int J Mol Sci. 2015 Jun;16(6):13885-13907. PMC4490529, F7
Pathway figure: Schematic model of DMF-induced neuroprotection in rat NPCs and differentiated neurons
